# NivobotulinumtoxinA (USAN)
KEGG drug D10961

Efficacy:
Skeletal muscle relaxant

Class:
Musculo-skeletal system agent
DG02029  Muscle relaxant
DG01696  Peripherally-acting muscle relaxant
DG03117  Nondepolarizing neuromuscular blocking agent

Classification:
Anatomical Therapeutic Chemical (ATC) classification > M MUSCULO-SKELETAL SYSTEM > M03 MUSCLE RELAXANTS > M03A MUSCLE RELAXANTS, PERIPHERALLY ACTING AGENTS > M03AX Other muscle relaxants, peripherally acting agents > M03AX01 Botulinum toxin
Drug groups > Musculo-skeletal system agent > DG02029  Muscle relaxant > DG01696  Peripherally-acting muscle relaxant > DG03117  Nondepolarizing neuromuscular blocking agent > DG00772  Botulinum toxin

Comment:
Treatment of glabellar lines and lateral canthal lines
ATC code: M03AX01
Chemical structure group: DG00772
Product (DG00772): D00783<JP/US> D02735<US> D11405<US> D08957<US> D10012<JP/US> D10949<US>

Cross-references:
CAS: 1638949-86-6
PubChem: 342581811
